Caption: An alternative pathway for opening the flavonoid C-ring involves the action of bacterial dioxygenases, like quercetinase, which require molecular oxygen for their activity
Paper: Mechanisms of gut bacterial metabolism of dietary polyphenols into bioactive compounds. Sara Alqudah, et al. Gut Microbes. 2024 Nov 14;16(1). PMC11572103, F4
Pathway figure: Gut bacterial metabolism of dietary polyphenols into bioactive compounds
